With TOR less is more: a key role for the conserved nutrient sensing TOR pathway in aging
With TOR less is more: a key role for the conserved nutrient sensing TOR pathway in aging. Pankaj Kapahi, et al. Cell Metab. ;11(6):453-465. PMC2885591, F2

The diagram represents the genetic interactions in the TOR signaling network that execute lifespan extension in yeast, worms, flies and mice. The diagram summarizes the lifespan data for genes in the TOR signaling pathway or those that demonstrate a genetic interaction with mutants in the TOR pathway. The shaded area refers to components of the TOR pathway that show conserved effects on lifespan extension in different species. See main text for details.

Text mining of the figure suggests these Caenorhabditis elegans genes: rin-1, bec-1, ire-1, pnc-1
Text mining of the figure suggests these Drosophila melanogaster genes: Rheb, raptor, Mgtor, tor, S6k, SAK, ph-d
Text mining of the figure suggests these Homo sapiens genes: TSC2, RHEB, MTOR, RIN1, AMPH
Text mining of the figure suggests these Mus musculus genes: Tsc2, Rheb, Mtor, tor, Rin1, Amph
